Caption: The promising pathway. The regulation of MITF is complex, with multiple upstream pathways converging on MITF; MAPK and PI3K pathways(represented by the right and left routes respectively) have some known transcription factors that bind to the MITF promoter and regulate its transcription. These two pathways act on the RXRα and increase its phosphorylation, which can block the formation of RAR/RXR heterodimers that bind specific DNA sequences in RARE or RXRE on MITF. Retinoic Acid (RA, ATRA) binds and activates members of the RARα family. α-Mangostin can increase the expression of total RXR and RAR and, conversely, inhibit the formation of RAR/RXR heterodimers, which may be linked to the phosphorylation levels of RXR
Paper: α-Mangostin, a safe and natural product as a candidate skin-whitening agent. Xinmei Li, et al. Sci Rep. 2026;16(NA). PMC12796395, F5
Pathway figure: Promising pathway
